Regulon: NtrC regulon
Species: Xanthobacter autotrophicus Py2
Database: RegPrecise 3
Biological process: Nitrogen assimilation
Effector: Phosphorylated NtrB, signal histidine kinase
Regulator family: Fis
Regulator locus tag: Xaut_4399
Regulog: NtrC - Rhizobiales
Regulator type: Transcription factor
Regulation mode: activator (repressor)
Size: 42 genes in 8 operons
Method: comparative genomics reconstruction; positions are relative to the first gene's start codon

Regulated operons:
Operon nrtA-nrtB-nrtC-Xaut_1081-nasD-nasE-nasA-cysG
  Sites: TGCCCAATCCATAAGCT at -292 (score 3.9); TGCATATTTTTTGTGCG at -270 (score 4.6)
  nrtA (Xaut_1084): Nitrate ABC transporter, substrate-binding component
  nrtB (Xaut_1083): Nitrate ABC transporter, permease component
  nrtC (Xaut_1082): Nitrate ABC transporter, ATP-binding component
  Xaut_1081: Hypothetical protein
  nasD (Xaut_1080): Nitrite reductase, large subunit (EC 1.7.1.4)
  nasE (Xaut_1079): Nitrite reductase, small subunit (EC 1.7.1.4)
  nasA (Xaut_1078): Assimilatory nitrate reductase, large subunit (EC:1.7.99.4)
  cysG (Xaut_1077): Uroporphyrinogen-III methyltransferase (EC 2.1.1.107)
Operon nrtA-nrtB-nrtC-hmp-nasB-nirA-nasB2-nasA
  Sites: CGCACAATTTGAATGCA at -312 (score 3.8); CGCCCAAATTTTCATCA at -252 (score 4.4)
  nrtA (Xaut_2504): Nitrate ABC transporter, substrate-binding component
  nrtB (Xaut_2503): Nitrate ABC transporter, permease component
  nrtC (Xaut_2502): Nitrate ABC transporter, ATP-binding component
  hmp (Xaut_2501): Nitric oxide dioxygenase
  nasB (Xaut_2500): Assimilatory nitrate reductase, small subunit (EC:1.7.99.4)
  nirA (Xaut_2499): Ferredoxin--nitrite reductase (EC 1.7.7.1)
  nasB2 (Xaut_2498): Assimilatory nitrate reductase, large subunit (EC:1.7.99.4)
  nasA (Xaut_2497): Assimilatory nitrate reductase, large subunit (EC:1.7.99.4)
Operon glnB-glnA
  Site: AGCCTATTTCATGAGCA at -138 (score 4.2)
  glnB (Xaut_3586): Nitrogen regulatory protein P-II
  glnA (Xaut_3585): Glutamine synthetase type I (EC 6.3.1.2)
Operon nifR3-ntrB-ntrC
  Site: TGTCTAAGATGTAGGCA at -39 (score 3.8)
  nifR3 (Xaut_4401): Predicted oxidoreductase, FAD binding
  ntrB (Xaut_4400): Nitrogen regulation protein NR(II) (EC 2.7.3.-)
  ntrC (Xaut_4399): Nitrogen regulation protein NR(I), Fis family
Operon urtA-urtB-urtC-urtD-urtE-ureD-ureA-ureC
  Site: TGCCCTCAAAATAGGCA at -331 (score 3.8)
  urtA (Xaut_4149): Urea ABC transporter, substrate-binding component
  urtB (Xaut_4150): Urea ABC transporter, permease component 1
  urtC (Xaut_4151): Urea ABC transporter, permease component 2
  urtD (Xaut_4152): Urea ABC transporter, ATP-binding component 1
  urtE (Xaut_4153): Urea ABC transporter, ATP-binding component 2
  ureD (Xaut_4154): Urease accessory protein, UreD
  ureA (Xaut_4155): Urease, gamma subunit (EC 3.5.1.5)
  ureC (Xaut_4156): Urease, alpha subunit (EC 3.5.1.5)
Operon dppA-dppB-dppC-dppDE
  Site: TGCGTAATTATTGTGCA at -159 (score 4.9)
  dppA (Xaut_4660): Dipeptide ABC transporter, substrate-binding component
  dppB (Xaut_4659): Dipeptide ABC transporter, permease component 1
  dppC (Xaut_4658): Dipeptide ABC transporter, permease component 2
  dppDE (Xaut_4657): Dipeptide ABC transporter, ATP-binding component
Operon uctA-uctB-uctC-uahC-uahB-uahA-atzF2
  Site: TGCTTAAATTTTGATCG at -300 (score 4.8)
  uctA (Xaut_1227): Urea carboxylase-related ABC transporter, substrate-binding component
  uctB (Xaut_1226): Urea carboxylase-related ABC transporter, permease component
  uctC (Xaut_1225): Urea carboxylase-related ABC transporter, ATP-binding component
  uahC (Xaut_1224): Urea carboxylase-related aminomethyltransferase (EC 2.1.2.10)
  uahB (Xaut_1223): Urea carboxylase-related aminomethyltransferase (EC 2.1.2.10)
  uahA (Xaut_1222): Urea carboxylase (EC 6.3.4.6)
  atzF2 (Xaut_1221): Allophanate hydrolase (EC 3.5.1.54)
Operon glnK-amtB
  Site: AGATCAATAATTAGGCA at -244 (score 4.7)
  glnK (Xaut_2209): Nitrogen regulatory protein P-II
  amtB (Xaut_2208): Ammonium transporter
